# APP-BP1
Organism: Drosophila melanogaster
Protein name: Nedd8-activating enzyme E1 regulatory subunit

Ligands in cell-cell communication lists:
1. Appl (Amyloid-beta-like protein): listed by FlyPhoneDB2; other; high rank; annotation